PER1: innate immunity interactions
Curated in InnateDB. Organism: Homo sapiens.

- CSNK1E interacts with PER1 (physical association). anti tag coimmunoprecipitation, kidney cell line, PMID 15917222; affinity chromatography technology, PMID 10848614; affinity chromatography technology, PMID 23455922
- CSNK1G2 interacts with PER1 (physical association). anti tag coimmunoprecipitation, kidney cell line, PMID 15917222
- FBXW11 interacts with PER1 (physical association). anti tag coimmunoprecipitation, kidney cell line, PMID 15917222; affinity chromatography technology, PMID 15917222
- PER1 interacts with BTRC (physical association). anti tag coimmunoprecipitation, kidney cell line, PMID 15917222; affinity chromatography technology, PMID 15917222; affinity chromatography technology, PMID 17463251